A glycan

Properties
* Mass: 730.7 (Asn)
* Composition: (GlcNAc)2 (Man)2 (Asn)1

Name of this glycan: (GlcNAc)2 (Man)2 (Asn)1
KEGG glycan G10891
